Pathway figure: Extracellular vesicles in mediating progression, metastasis and potential treatment of hepatocellular carcinoma
Paper: The role of extracellular vesicles in mediating progression, metastasis and potential treatment of hepatocellular carcinoma. Naibin Yang, et al. Oncotarget. 2017 Jan 10;8(2):3683-3695. PMC5356911, F1
Possible Homo sapiens genes, matched automatically to the figure's text: TAB2, TAB3, TRAF6, TAB1, UNK

Caption: TAK1 is involved in the activation of signaling cascades mediated by IL-1, TNF-α, TGF-β in physiological conditions (black arrows). After uptake of HCC-derived exosomes by neighboring cells present in the tumor microenvironment, the given exosomal miRNAs can down-regulate the constitutive expression of TAK1, TAB 2/3 in recipient cells and restrain the phosphorylation of TAB1, TAB2/3 and TAK1. Activation of their three main downstream signaling pathways, including IKK α/β-NF-kB, MKK4/7-JNK-API and MKK3/6-p38/MAPK-CREB is then suppressed. The pathological unbalance finally causes failure of cellular homeostasis, leading to tumorigenesis in the liver and HCC tumor progression. (Abbreviation: TAB, TAK-1 binding protein; IKK, inhibitor of nuclear factor kappa-B kinase; MKK, MAPK kinase; CREB, cAMP response element binding protein).
